Pathway figure: Overview of the role of adiponectin in the crosstalk between AT and the cardiovascular system for the regulation of cardiovascular redox state
Paper: Unravelling the adiponectin paradox: novel roles of adiponectin in the regulation of cardiovascular disease. Lavinia Woodward, et al. Br J Pharmacol. 2017 Nov;174(22):4007-4020. PMC5659989, F1
Automatic matches of the figure's words to Homo sapiens gene names (unchecked): RAC1, NOX1, ADIPOQ

Caption: Overview of the role of adiponectin in the crosstalk between AT and the cardiovascular system for the regulation of cardiovascular redox state. Adiponectin, originating from adjacent perivascular fat or from ‘remote’ AT depots via the systemic circulation, has direct antioxidant and anti‐atherogenic effects on the human vascular wall (A). In particular, it is able to reduce the enzymatic activity of NOX1 and NOX2 isoforms of NADPH‐oxidases via phospho‐Akt mediated inhibition of Rac1 and p47phox translocation to the cell membrane, resulting in a reduced generation of superoxide (O2.−) and increased bioavailability of BH4 (A). Adiponectin also phosphorylates eNOS at its activation site Ser1177 via activation of the PI3K/Akt pathway; these effects result in reduced oxidative stress, improved eNOS coupling and increased NO bioavailability (A). Moreover, end‐oxidation products such as 4‐HNE that are generated in the vascular wall because of oxidative stress are able to diffuse towards the adjacent PVAT, where they up‐regulate the expression of PPARγ, a potent upstream inducer of ADIPOQ expression (A). Similarly, adiponectin exerts antioxidant effects on the human myocardium via phospho‐AMPK mediated inhibition of Rac1 and p47phox membrane translocation and consequent reduction of NADPH‐oxidase enzymatic activity, while the generation of oxidation products such as 4‐HNE is able to up‐regulate ADIPOQ expression in EpAT via PPARγ signalling (B). In parallel, adiponectin expression is under the opposing regulation of the stimulatory BNP as well as the inhibitory local and systemic inflammatory stimuli (B). These loops constitute novel bi‐directional circuits that allow PVAT and EpAT to act as recipients of vascular or myocardial redox‐driven signals and subsequently respond appropriately as local defence mechanisms against oxidative stress. The responsiveness of such loops might, however, be dependent on anatomical parameters as well as systemic factors such as insulin resistance.
